Mirtillin (cpd08920) in ModelSEED biochemistry

formula C21H20O12, charge 0, mass 462.0; SMILES [O-]c1cc(O)cc2[o+]c(-c3cc(O)c(O)c(O)c3)c(O[C@@H]3O[C@H](CO)[C@@H](O)[C@H](O)[C@H]3O)cc12; InChIKey XENHPQQLDPAYIJ-PEVLUNPASA-N

Synonyms: 3-(beta-D-glucopyranosyloxy)-7-hydroxy-2-(3,4,5-trihydroxyphenyl)chromenium-5-olate; Delphinidin 3-O-beta-D-glucoside; Delphinidin 3-O-glucoside; Delphinidin 3-glucoside; delfinidin-3-O-glucoside; delphinidin 3-O-beta-D-glucoside; delphinidin-3-O-beta-D-glucoside

KEGG C12138; MetaCyc CPD-7117; ChEBI 144776

Formed in:
- UDP-glucose + Ephdine <=> UDP + Mirtillin (rxn04391, EC 2.4.1.115)
- Ephdine + UDP-GLUCOSE <=> UDP + Mirtillin (rxn24461, EC 2.4.1.115)
- UDP-glucose + Delphinidin <=> UDP + Mirtillin (rxn31376, EC 2.4.1.91)
Consumed in:
- Mirtillin <=> Petunidin 3-glucoside (rxn04404)
- Ethylene + Mirtillin => Enin (rxn04405)
- Mirtillin <=> Enin (rxn07114)
- UDP-glucose + Mirtillin <=> UDP + H+ + Delphinidin 3-O-sophoroside (rxn07669, EC 2.4.1.-)
- UDP-L-rhamnose + Mirtillin <=> UDP + H+ + Tulipanin (rxn07693, EC 2.4.1.-)
- UDP-glucose + Mirtillin => UDP + H+ + Delphin (rxn07701, EC 2.4.1.-)
- Caffeoyl-CoA + Mirtillin <=> CoA + Delphinidin 3-O-(6-caffeoyl-beta-D-glucoside) (rxn07716, EC 2.3.1.-)
- 4-Coumaroyl-CoA + Mirtillin <=> CoA + Delphinidin 3-(6-p-coumaroyl)glucoside (rxn07719, EC 2.3.1.-)
- Malonyl-CoA + Mirtillin <=> CoA + Delphinidin 3-O-(6-O-malonyl-beta-D-glucoside) (rxn07728, EC 2.3.1.171)
- Mirtillin + UDP-GLUCOSE <=> UDP + H+ + Delphinidin 3-O-sophoroside (rxn24666, EC 2.4.1.-)
- Malonyl-CoA + Mirtillin <=> CoA + delphinidin 3-O-(6''-O-malonyl)-beta-glucoside (rxn24689, EC 2.3.1.171)
- Mirtillin + UDP-GLUCOSE => UDP + H+ + Delphin (rxn24707, EC 2.4.1.-)
- UDP-xylose + Mirtillin <=> UDP + H+ + Delphinidin 3-O-beta-D-sambubioside (rxn40132)
- Mirtillin + 1-O-Vanilloyl-beta-D-glucose <=> H+ + Vanillate + Delphinidin 3,7-di-O-beta-D-glucoside (rxn40137)
- 1-O-Sinapoyl-beta-D-glucose + Mirtillin => H+ + Sinapate + Delphin (rxn40139)
- Mirtillin + 1-O-Vanilloyl-beta-D-glucose => H+ + Vanillate + Delphin (rxn43200, EC 2.4.1.299)
- UDP-xylose + Mirtillin <=> UDP + 2 H+ + delphinidin 3-O-[2"-O-(xylosyl)] glucoside (rxn43832)
- UDP-L-rhamnose + Mirtillin <=> UDP + H+ + delphinidin 3-rhamnoglucoside (rxn46568)
- Mirtillin + 1-Feruloyl-D-glucose <=> H+ + Ferulate + Delphinidin 3,7-di-O-beta-D-glucoside (rxn46818)
- Mirtillin + 1-O-beta-D-malylglucose <=> D-Glucose + delphinidin 3-O-(6"-O-malyl-beta-D-glucoside) (rxn46826)